Ortholog: carminomycin 4-O-methyltransferase
KEGG ortholog K15954
Symbol: dnrK, dauK
EC: 2.1.1.292

Reactions catalysed
* 13-Deoxycarminomycin + S-Adenosyl-L-methionine <=> 13-Deoxydaunorubicin + S-Adenosyl-L-homocysteine (R06687)
* Carminomycin + S-Adenosyl-L-methionine <=> Daunorubicin + S-Adenosyl-L-homocysteine (R06693)

Pathways
* Biosynthesis of type II polyketide products (map01057)
* Biosynthesis of secondary metabolites (map01110)

Functional classification
* Enzymes > 2. Transferases > 2.1  Transferring one-carbon groups > 2.1.1  Methyltransferases > 2.1.1.292  carminomycin 4-O-methyltransferase

References
* Dickens ML et al. In vivo and in vitro bioconversion of epsilon-rhodomycinone glycoside to doxorubicin: functions of DauP, DauK, and DoxA. J Bacteriol 179:2641-50 (1997) PMID:9098063
* Madduri K et al. Cloning and sequencing of a gene encoding carminomycin 4-O-methyltransferase from Streptomyces peucetius and its expression in Escherichia coli. J Bacteriol 175:3900-4 (1993) PMID:8509343
* Malla S et al. Limitations in doxorubicin production from Streptomyces peucetius. Microbiol Res 165:427-35 (2010) doi:10.1016/j.micres.2009.11.006
